CD63: innate immunity interactions
Curated in InnateDB. Organism: Homo sapiens.

- CD63 physically interacts with TSC1 (physical interaction). two hybrid, PMID 17355907
- CLEC7A interacts with CD63 (physical association). coimmunoprecipitation, immature myeloid dendritic cell, peripheral blood mononuclear cell, PMID 15130945